(2E)-Decenoyl-CoA (cpd03129) in ModelSEED biochemistry

formula C31H48N7O17P3S, charge -4, mass 916.0; SMILES CCCCCCC/C=C/C(=O)SCCNC(=O)CCNC(=O)[C@H](O)C(C)(C)COP(=O)([O-])OP(=O)([O-])OC[C@H]1O[C@@H](n2cnc3c(N)ncnc32)[C@H](O)[C@@H]1OP(=O)([O-])[O-]; InChIKey MGNBGCRQQFMNBM-YJHHLLFWSA-J

Synonyms: (2E)-dec-2-enoyl-CoA; 2-trans-decenoyl-CoA; 2E-decenoyl-CoA; trans-dec-2-enoyl-CoA; trans-2,3-didehydroacyl-CoA (C10)(4-); trans-2-decenoyl-coenzyme A tetraanion; trans-2-decenoyl-coenzyme A(4-); trans-Dec-2-enoyl-CoA

KEGG C05275; MetaCyc T2-DECENOYL-COA; ChEBI 61406; BiGG dc2coa

Formed in:
- (S)-Hydroxydecanoyl-CoA <=> H2O + (2E)-Decenoyl-CoA (rxn03245, EC 4.2.1.17, 4.2.1.74)
- O2 + Decanoyl-CoA => H2O2 + (2E)-Decenoyl-CoA (rxn09479, EC 1.3.3.6)
- NADPH + H+ + trans-delta2, cis-delta4-decadienoyl-CoA => NADP + (2E)-Decenoyl-CoA (rxn19478, EC 1.3.1.34)
- (2E)-Decenoyl-CoA [inside] <=> (2E)-Decenoyl-CoA [outside] (rxn31582)
- (R)-3-hydroxydecanoyl-CoA <=> H2O + (2E)-Decenoyl-CoA (rxn37285, EC 4.2.1.119)
- Decanoyl-CoA + ETF-Oxidized <=> (2E)-Decenoyl-CoA + ETF-Reduced (rxn37738, EC 1.3.8.7)
- (3E)-dec-3-enoyl-CoA <=> (2E)-Decenoyl-CoA (rxn44585)
- H+ + Decanoyl-CoA + oxidized [electron-transfer flavoprotein] <=> (2E)-Decenoyl-CoA + Reduced electron-transferring flavoprotein (rxn52567)
- NADPH + H+ + trans,trans-2,4-decadienoyl-CoA => NADP + (2E)-Decenoyl-CoA (rxn53468)
Consumed in:
- NADPH + H+ + (2E)-Decenoyl-CoA => NADP + Decanoyl-CoA (rxn03252, EC 1.3.1.38, 1.3.1.8)
- FADH2 + (2E)-Decenoyl-CoA => FAD + Decanoyl-CoA (rxn03253, EC 1.3.3.6, 1.3.99.-)
- NADH + H+ + (2E)-Decenoyl-CoA => NAD + Decanoyl-CoA (rxn10012)
- (2E)-Decenoyl-CoA + N4-hydroxy-1-aminopropane <=> CoA + N3-dec-2-enoyl-N3-hydroxy-1,3-diaminopropane (rxn43846)
- H2O + (2E)-Decenoyl-CoA <=> 3-hydroxydecanoyl-CoA (rxn52263)